CCL3: pathway-derived functional interactions
Reactome functional interaction network. Organism: Homo sapiens.

CCL3 is acted on by [expression control] BCL11A, CEBPB, CTCF, EP300, ETS1, MEF2A, MEF2C, NFKB1, RELA.
CCL3 is functionally linked, without direction, to [same complex, shared input] ACKR2.